# yqaE regulon

Organism: Bacillus subtilis subsp. subtilis str. 168
Source: Abasy Atlas

Repressed targets (11):
- yqaI (BSU26300), hypothetical protein: weak evidence
- yqaH (BSU26310), hypothetical protein: weak evidence
- yqaK (BSU26280), hypothetical protein: weak evidence
- yqaJ (BSU26290), hypothetical protein: weak evidence
- yqaM (BSU26260), hypothetical protein: weak evidence
- yqaL (BSU26270), DNA-binding protein: weak evidence
- yqaN (BSU26250), hypothetical protein: weak evidence
- yqaG (BSU26320), transcriptional regulator: weak evidence
- yqaF (BSU26340), XRE family transcriptional regulator: weak evidence
- yqzO (BSU26259), hypothetical protein: weak evidence
- yqdA (BSU26330), hypothetical protein: weak evidence

Regulator gene: BSU26350, skin element; transcriptional repressor of yqaF-yqaN operon (Xre family)
